Curated chemical-gene interactions, Comparative Toxicogenomics Database
Organism: Hemiculter leucisculus

Effects on cell and tissue processes:
- [Water Pollutants, Chemical results in increased xenobiotic transport] which results in increased uptake of the compound, in Muscle, Skeletal (PMID 30172116)

Compound: Estrone (MeSH D004970)
